Organism: Vibrio atlanticus (strain LGP32) (Vibrio splendidus (strain Mel32))

Regulator: HTH-type transcriptional repressor PurR, gene purR (VS_1088), UniProt B7VMG4
  Function: Is the main repressor of the genes involved in the de novo synthesis of purine nucleotides, regulating purB, purC, purEK, purF, purHD, purL, purMN and guaBA expression. PurR is allosterically activated to bind its cognate DNA by binding the purine corepressors, hypoxanthine or guanine, thereby effecting transcription repression.

Pathway: purine nucleotide biosynthesis (purine metabolism) in Vibrio atlanticus (strain LGP32) (Vibrio splendidus (strain Mel32)).
